Luzp1 (MGI:MGI:107629)
Organism: Mus musculus
Type: Gene Ontology causal activity model

Annotated activities:
- Luzp1 has no recorded molecular function [GO_REF:0000015]
- Luzp1 acts causally upstream of or within ventricular septum development (results in development of interventricular septum) [PMID 18801334]
- Luzp1 acts causally upstream of or within artery development (results in development of aorta) [PMID 18801334]
- Luzp1 acts causally upstream of or within artery development (results in development of pulmonary artery) [PMID 18801334]
- Luzp1 acts causally upstream of or within neural fold bending (occurs in future midbrain) [PMID 18801334]
- Luzp1 acts causally upstream of or within neural fold bending (occurs in future hindbrain) [PMID 18801334]
Other statements:
- Luzp1 (located in nucleus (part of neuron; part of cerebral cortex)) [PMID 8812416]